alkane biosynthesis II (MetaCyc pathway)

10 reactions in ModelSEED biochemistry, ordered through shared intermediates.

1. ATP + CoA + Palmitate <=> PPi + AMP + Palmitoyl-CoA
  Palmitate:CoA ligase (AMP-forming), rxn00947; EC 6.2.1.3; dG'0 -3.2 +/- 1.6 kcal/mol (dGPredictor)
2. ATP + CoA + Myristic acid <=> PPi + AMP + Myristoyl-CoA
  acyl-coenzyme A ligase, rxn05736; EC 6.2.1.3; dG'0 -3.2 +/- 1.6 kcal/mol (dGPredictor)
3. ATP + CoA + ocdca <=> PPi + AMP + strcoa
  acyl-coenzyme A ligase, rxn09449; EC 6.2.1.3; dG'0 -3.2 +/- 1.6 kcal/mol (dGPredictor)
4. NAD + CoA + Long-Chain-Aldehydes <=> NADH + H+ + Fatty-Acyl-CoA
  long-chain acyl-CoA reductase, rxn23520; EC 1.2.1.-
5. Long-Chain-Aldehydes <=> CO + Alkanes
  RXN-13281.c, rxn23538; EC 4.1.99.-
6. ATP + CoA + Long-Chain-Fatty-Acids <=> PPi + AMP + H+ + Fatty-Acyl-CoA
  acyl-coenzyme A ligase, rxn24510; EC 6.2.1.3
7. ATP + CoA + Arachidic acid <=> PPi + AMP + Icosanoyl-CoA
  acyl-coenzyme A ligase, rxn37323; EC 6.2.1.3; dG'0 -3.2 +/- 1.6 kcal/mol (dGPredictor)
8. ATP + CoA + Docosanoate <=> PPi + AMP + Behenoyl-CoA
  acyl-coenzyme A ligase, rxn37324; EC 6.2.1.3; dG'0 -3.2 +/- 1.6 kcal/mol (dGPredictor)
9. NAD + CoA + Long-Chain-Aldehydes <=> NADH + H+ + Long-Chain-Acyl-CoAs
  long-chain acyl-CoA reductase, rxn41007
10. ATP + CoA + Long-Chain-Fatty-Acids <=> PPi + AMP + Long-Chain-Acyl-CoAs
  unnamed reaction, rxn43010

Classes: Alkane Biosynthesis; Carbohydrate Biosynthesis

Contains: long-chain fatty acid activation